TGFB2 mutation
KEGG variant 7042v1, Homo sapiens
Type: Loss of function
Gene: TGFB2  transforming growth factor beta 2

## Variations
mutations; OmimVar: 190220

## Networks
TGFB signaling (nt06507)

## Diseases
Loeys-Dietz syndrome (H00800)

## References
Takeda N et al. TGF-beta Signaling-Related Genes and Thoracic Aortic Aneurysms and Dissections. Int J Mol Sci 19:E2125 (2018) PMID:30037098
